Reaction: [L-glutamate:ammonia ligase (ADP-forming)]-O4-(5'-adenylyl)-L-tyrosine:phosphate adenylyltransferase
KEGG reaction R03474

## Equation
Adenylyl-[L-glutamate:ammonia ligase (ADP-forming)] + Orthophosphate <=> ADP + [L-Glutamate:ammonia ligase (ADP-forming)]

## Compounds
ADP (C00008, C10H15N5O10P2)
Orthophosphate (C00009, H3PO4)
[L-Glutamate:ammonia ligase (ADP-forming)] (C01281, C10H10N2O3R2)
Adenylyl-[L-glutamate:ammonia ligase (ADP-forming)] (C01299, C20H22N7O9PR2)

## Substrate-product pairs
[L-Glutamate:ammonia ligase (ADP-forming)] / Adenylyl-[L-glutamate:ammonia ligase (ADP-forming)] (RC00151)

## Enzymes
3.1.4.16 2',3'-cyclic-nucleotide 2'-phosphodiesterase (EC 2.7.7.89)

## Cross-references
RHEA: 43719
